MNXR130762: reaction in the MetaNetX namespace

Reaction: Succinyl-RRYIKA + SEP-NH2 = Succinyl-RRYIKASEP-NH2 + H2O
Not balanced or not checked.
EC numbers: 3.4.21

The same reaction in each source database:
- SABIO-RK 11748: H2O + Succinyl-RRYIKASEP-NH2 = Succinyl-RRYIKA + SEP-NH2
